Fatty acid biosynthesis in Synechocystis sp. (strain ATCC 27184 / PCC 6803 / Kazusa)

Class: Lipid metabolism

Member: Acyl carrier protein, gene acpP (ssl2084), UniProt P20804
  Location: Cytoplasm
  Function: Carrier of the growing fatty acid chain in fatty acid biosynthesis.
  Evidence for the pathway: by sequence model
Member: Malonyl CoA-acyl carrier protein transacylase, gene fabD (slr2023), UniProt P73242, EC 2.3.1.39
  holo-[ACP] + malonyl-CoA = malonyl-[ACP] + CoA [RHEA:41792]
Member: 3-oxoacyl-[acyl-carrier-protein] synthase 2, gene fabF (sll1069), UniProt P73283, EC 2.3.1.179
  a fatty acyl-[ACP] + malonyl-[ACP] + H(+) = a 3-oxoacyl-[ACP] + holo-[ACP] + CO2 [RHEA:22836]
  (9Z)-hexadecenoyl-[ACP] + malonyl-[ACP] + H(+) = 3-oxo-(11Z)-octadecenoyl-[ACP] + holo-[ACP] + CO2 [RHEA:55040]
  Evidence for the pathway: by similarity
Member: 3-oxoacyl-[acyl-carrier-protein] reductase, gene fabG (slr0886), UniProt P73574, EC 1.1.1.100
  a (3R)-hydroxyacyl-[ACP] + NADP(+) = a 3-oxoacyl-[ACP] + NADPH + H(+) [RHEA:17397] PMID:26358291
Member: Beta-ketoacyl-[acyl-carrier-protein] synthase III, gene fabH (slr1511), UniProt P73951, EC 2.3.1.180
  malonyl-[ACP] + acetyl-CoA + H(+) = 3-oxobutanoyl-[ACP] + CO2 + CoA [RHEA:12080]
  Location: Cytoplasm
  Evidence for the pathway: by sequence model
Member: Enoyl-[acyl-carrier-protein] reductase [NADH] FabI, gene fabI (slr1051), UniProt P73016, EC 1.3.1.9
  a 2,3-saturated acyl-[ACP] + NAD(+) = a (2E)-enoyl-[ACP] + NADH + H(+) [RHEA:10240]
